Reaction: H(+) [side 1] + ADP [side 1] + deoxycholate [side 2] + phosphate [side 1] = ATP [side 1] + deoxycholate [side 1] + H2O [side 1]
Mass and charge balanced. Transport between compartments.
Compounds:
- H(+) (MNXM1; mnx:PROTON), H, charge 1, SMILES [H+]
- ADP (MNXM40333; chebi:456216), C10H12N5O10P2, charge -3, SMILES NC1=NC=NC2=C1N=CN2[C@@H]1O[C@H](COP(=O)([O-])OP(=O)([O-])[O-])[C@@H](O)[C@H]1O
- deoxycholate (MNXM738432; chebi:23614), C24H39O4, charge -1, SMILES C[C@H](CCC(=O)[O-])[C@H]1CC[C@H]2[C@@H]3CC[C@@H]4C[C@H](O)CC[C@]4(C)[C@H]3C[C@H](O)[C@]12C
- phosphate (MNXM9; chebi:43474), HO4P, charge -2, SMILES [H]OP(=O)([O-])[O-]
- ATP (MNXM3; chebi:30616), C10H12N5O13P3, charge -4, SMILES NC1=NC=NC2=C1N=CN2[C@@H]1O[C@H](COP(=O)([O-])OP(=O)([O-])OP(=O)([O-])[O-])[C@@H](O)[C@H]1O
- H2O (WATER; mnx:WATER), H2O, charge 0, SMILES [H]O[H]

The same reaction in each source database:
- BiGG: ADP C10H12N5O10P2 [cytosol] + H+ [cytosol] + Phosphate [cytosol] + Deoxycholate [extracellular] = ATP C10H12N5O13P3 [cytosol] + H2O H2O [cytosol] + Deoxycholate [cytosol]
- VMH: Water [cytosol] + ATP [cytosol] + deoxycholic acid [cytosol] => h [cytosol] + ADP [cytosol] + hydrogenphosphate [cytosol] + deoxycholic acid [extracellular]

Names: Transport of Deoxycholate

Source identifiers: BiGG C04483t1, VMH C04483t1
MetaNetX MNXR154943
